Organism: Homo sapiens
Source: DIANA-TarBase

Experimentally supported targets (4):
DNAAF10, PPP1R16B, TMC6, ZNF280D

microRNA: hsa-miR-1973
